Relations of Homo sapiens WASHC2A in PhosphoSitePlus, through Pathway Commons

WASHC2A has its phosphorylation controlled by MTOR [PMID 21659604, 23186163, 24719451, 24782546, 25159151, 27251275].